Kinetic measurements of one enzymatic reaction
Pseudomonas aeruginosa: With NAD(+) or NADP(+) as acceptor (EC 1.5.1), cntM (Q9HUX5). Source: Staphylopine, pseudopaline, and yersinopine dehydrogenases: A structural and kinetic analysis of a new functional class of opine dehydrogenase (PMID 29618515).
  forward direction; rate law Michaelis-Menten; recombinant; 22 °C; concentration(NADPH) 0.0004 M, kcat 0.015 s^-1, concentration(unknown compound) 2e-06 M
Yersinia pestis: With NAD(+) or NADP(+) as acceptor (EC 1.5.1), y2835 (Q8CKU7). Source: Staphylopine, pseudopaline, and yersinopine dehydrogenases: A structural and kinetic analysis of a new functional class of opine dehydrogenase (PMID 29618515).
  forward direction; rate law Michaelis-Menten; recombinant; 22 °C; kcat 0.22 ± 0.01 s^-1, concentration(Glyoxylate) 0 to 0.016 M, kcat/Km(Glyoxylate) 120 ± 8 M^-1 s^-1, concentration(unknown compound) 2e-06 M, Km(Glyoxylate) 0.0019 ± 0.0001 M, concentration(NADPH) 0.0006 M

Reaction: H+ + NADPH + Glyoxylate + L-Histidine nicotianamine <-> H2O + NADP+ + (2S)-4-{[(1S)-1-Carboxy-2-(1H-imidazol-4-yl)ethyl]amino}-2-[(1-carboxymethyl)amino]butanoate (SABIO-RK)